Model for action of luminal Ca2+, ALG-2, and COPII components
Apoptosis-linked Gene-2 (ALG-2)/Sec31 Interactions Regulate Endoplasmic Reticulum (ER)-to-Golgi Transport. Jared R. Helm, et al. J Biol Chem. 2014 Aug 22;289(34):23609-23628. PMC4156086, F11

Model for action of luminal Ca2+, ALG-2, and COPII components. Component “M” represents an unknown membranous site to which ALG-2 targets the PRR loop (shown in red extending downward from Sec31A) in response to escaping luminal Ca2+.

Text mining of the figure suggests these Homo sapiens genes: ALG2, NECTIN1, NR1I2, ATP6AP2, PDCD6, MTG1, SEC24B, IQGAP1, SAR1A
